HDAC7-CTNNB1 complex
Homo sapiens, CORUM

HDAC7 predominantly localized to the cytoplasm in HUVECs. There it bound and retained beta-catenin in the cytoplasm, controlling the endothelial cell growth through modulation of beta-catenin (PMID: 20224040).

Functions: cytoplasm; beta-catenin binding; histone deacetylase binding; regulation of endothelial cell development
Cell line: human umbilical vein endothelial cell (HUVEC)
Purification: coimmunoprecipitation; fluorescence technology
Reference: PMID 20224040

Subunits (2):
- HDAC7 (histone deacetylase 7): Histone deacetylase 7
- CTNNB1 (catenin beta 1): Catenin beta-1
